Acetoin degradation in Cupriavidus necator (strain ATCC 17699 / DSM 428 / KCTC 22496 / NCIMB 10442 / H16 / Stanier 337) (Ralstonia eutropha)

Class: Ketone degradation

Member: Acetoin:2,6-dichlorophenolindophenol oxidoreductase subunit alpha, gene acoA (H16_B0144), UniProt P27745, EC 1.1.1.-
  Cofactors: thiamine diphosphate
  Function: Catalyzes the 2,6-dichlorophenolindophenol-dependent cleavage of acetoin into acetate and acetaldehyde, in vitro. The alpha subunit is probably the catalytic subunit of the enzyme.
Member: Acetoin:2,6-dichlorophenolindophenol oxidoreductase subunit beta, gene acoB (H16_B0145), UniProt P27746, EC 1.1.1.-
  Function: Catalyzes the 2,6-dichlorophenolindophenol-dependent cleavage of acetoin into acetate and acetaldehyde, in vitro. The beta subunit is probably not the catalytic subunit of the enzyme.
Member: Dihydrolipoyllysine-residue acetyltransferase component of acetoin cleaving system, gene acoC (H16_B0146), UniProt P27747, EC 2.3.1.12
  N(6)-[(R)-dihydrolipoyl]-L-lysyl-[protein] + acetyl-CoA = N(6)-[(R)-S(8)-acetyldihydrolipoyl]-L-lysyl-[protein] + CoA [RHEA:17017]
  Cofactors: (R)-lipoate
  Function: Dihydrolipoamide acetyltransferase involved in acetoin catabolism.
Member: Acetaldehyde dehydrogenase 2, gene acoD (H16_B1960), UniProt P46368, EC 1.2.1.3
  an aldehyde + NAD(+) + H2O = a carboxylate + NADH + 2 H(+) [RHEA:16185]
Member: Acetoin catabolism protein X, gene acoX (H16_B0143), UniProt P27748
  Location: Cell membrane
  Function: Essential for acetoin catabolism.
Member: Acetyl-coenzyme A synthetase, gene acsA (H16_A2525), UniProt P31638, EC 6.2.1.1
  acetate + ATP + CoA = acetyl-CoA + AMP + diphosphate [RHEA:23176]
  Cofactors: Mg(2+)
  Function: Catalyzes the conversion of acetate into acetyl-CoA (AcCoA), an essential intermediate at the junction of anabolic and catabolic pathways. AcsA undergoes a two-step reaction. In the first half reaction, AcsA combines acetate with ATP to form acetyl-adenylate (AcAMP) intermediate. In the second half reaction, it can then transfer the acetyl group from AcAMP to the sulfhydryl group of CoA, forming the product AcCoA. Although acetate is the preferred substrate of AcsA, propionate is also used, but at a diminished rate compared with that of acetate. Fatty acids with more than three carbon atoms are usually not accepted as substrates by AcsA.
